Pimeloyl-CoA biosynthesis in Sulfurihydrogenibium azorense (strain DSM 15241 / OCM 825 / Az-Fu1)

Class: Metabolic intermediate metabolism

Sub-pathway: pimeloyl-CoA from pimelate
Step 1 of 1: 6-carboxyhexanoate--CoA ligase, gene bioW (SULAZ_1395), UniProt C1DW75, EC 6.2.1.14
  heptanedioate + ATP + CoA = 6-carboxyhexanoyl-CoA + AMP + diphosphate [RHEA:14781]
  Cofactors: Mg(2+)
  Function: Catalyzes the transformation of pimelate into pimeloyl-CoA with concomitant hydrolysis of ATP to AMP.
  Evidence for the pathway: by sequence model
